Candidate Homo sapiens genes, from OCR of the figure and alias matching: PGF, AHR, TRO

Caption: Deranged mitochondrial intermediate metabolism contributes to development of organ dysfunction in patients with acute decompensated liver cirrhosis. The different metabolic intermediate pathways located in mitochondria are depicted, and how their derangements contribute to the clinical symptoms of patients with acutely decompensated liver cirrhosis. The boxes inside the mitochondrion highlight the electron transport chain (ETC), the tricarboxylic acid (TCA) cycle, and glutamine synthesis as one possible pathway for ammonia detoxification. Peripheral mononuclear cells of patients with ACLF exhibit a discontinuous TCA cycle at the isocitrate and succinate dehydrogenase (IDH and SDH) level (1). Succinate is transported into the cytosol where it inhibits prolyl hydroxylase (PHD), resulting in stabilization of hypoxia-inducible factor-1α (HIF-1α) and enhanced production of interleukin-1β (IL-1β). Untargeted metabolomics in serum of patients with AD cirrhosis and ACLF revealed increased degradation of tryptophan (Trp) through the kynurenine pathway with elevated kynurenine and kynurenic acid levels, which bind to aryl hydrocarbon receptor (AhR) localized in the intermembrane space of mitochondria (2). Activation of AhR is implicated in attenuation of mitochondrial maximal respiration. Patients with AD cirrhosis and ACLF also exhibit elevated levels of fatty acids and acylcarnitines, pointing towards impaired β-oxidation (3). Saturated fatty acids (FA) change the composition of cardiolipins which are enriched in the inner mitochondrial membrane, facilitating the release of cytochrome c. Targeted study of bioactive lipid mediators in patients with AD cirrhosis and ACLF revealed elevated levels of arachidonic acid and its products LTE4 and PGF2α(4). Arachidonic acid is able to modify the phospholipid composition of mitochondrial membranes, resulting in impaired function of the ETC. In addition to being involved in pro-inflammatory responses, succinate promotes fibrogenesis through its receptor GPR91 which is expressed on hepatic stellate cells (HSC), leading to upregulation of alpha-smooth muscle actin (α-SMA) and collagen type I (5). Mitochondrial DNA (mtDNA) released from hepatocytes promote inflammation through binding to toll-like receptor 9 (TLR9) of liver resident Kupffer cells (KC) (6), further contributing to fibrogenesis. Reactive oxygen species (ROS) generated by the electron transport chain and released by mitochondria promote cell death of kidney cells, eventually leading to kidney dysfunction and failure (7). Hyperammonemia in patients with advanced liver cirrhosis leads to depletion of α-ketoglutarate in skeletal muscle and consequently lower TCA flux and ATP synthesis, translating into sarcopenia (8). Along with muscle loss, significant amounts of glutamine synthetase activity is lost, promoting hepatic encephalopathy (9). IDO, indoleamine-2,3-dioxygenase; MDH, malate dehydrogenase. Figure was created with BioRender.com.
Paper: Mitochondrial Dysfunction in Advanced Liver Disease: Emerging Concepts. Ingrid W. Zhang, et al. Front Mol Biosci. 2021;8:772174. PMC8650317, F1
Pathway figure: Mitochondrial Dysfunction in Advanced Liver Disease: Emerging Concepts
